MNXR194468: reaction in the MetaNetX namespace

Reaction: reduced [NADPH--hemoprotein reductase] (MNXM1090405) + 8-hydroxycasbene (MNXM1120400) + O2 (MNXM735438) = oxidized [NADPH--hemoprotein reductase] (MNXM1090406) + 4,8-dihydroxycasbene (MNXM1120401) + H2O (WATER)
Not balanced or not checked.

The same reaction in each source database:
- Rhea 65592: 8-hydroxycasbene + reduced [NADPH--hemoprotein reductase] + O2 = 4,8-dihydroxycasbene + oxidized [NADPH--hemoprotein reductase] + H2O + H(+)
